MNXR174394: pyrimidine-5'-nucleotide nucleosidase

Reaction: pyrimidine + alpha-D-ribofuranose 5-phosphate = pyrimidine nucleotide + H2O
Not balanced or not checked.
Compounds:
- pyrimidine (MNXM1094080; chebi:16898), C4H4N2, charge 0, SMILES C1=CN=CN=C1
- alpha-D-ribofuranose 5-phosphate (MNXM1363910; chebi:18189), C5H11O8P, charge 0, SMILES O=P(O)(O)OC[C@H]1O[C@H](O)[C@H](O)[C@@H]1O
- pyrimidine nucleotide (MNXM79947; chebi:26441)
- H2O (WATER; mnx:WATER), H2O, charge 0, SMILES [H]O[H]
EC numbers: 3.2.2.10 (pyrimidine-5'-nucleotide nucleosidase)

The same reaction in each source database:
- ModelSEED rxn18014 (pyrimidine-5'-nucleotide nucleosidase; 3.2.2.10-RXN.c; Pyr5N; pyrimidine nucleotide N-ribosidase; pyrimidine-5'-nucleotide phosphoribo(deoxyribo)hydrolase): H2O + Pyrimidine-nucleotides = ribose-5-phosphate + Pyrimidines
